Relations of Homo sapiens MAP2K4 in Comparative Toxicogenomics Database, through Pathway Commons
Gene-to-gene relations here were derived automatically, often by joining two papers through a shared chemical. They need not mean that one gene acts on the other.

MAP2K4 catalyses a step that precedes the step catalysed by IL1B [PMID 16707465].
MAP2K4 changes the state of ATF2 [PMID 24910982]; ATP5PF [PMID 15949477, 16707465]; BCL2 [PMID 16707465, 17136320]; BID [PMID 16707465, 19464277, 23660334]; CASP3 [PMID 16707465, 19464277, 23660334, 26884717]; FTL [PMID 16707465]; HSF1 [PMID 15978632]; IL2 [PMID 16707465, 22429591]; JUN [PMID 14701702, 24910982]; MMP2 [PMID 11929863, 16707465, 17561096]; PARP1 [PMID 10075725, 16707465, 24100277]; PRNP [PMID 16707465, 19697239]; PTK2 [PMID 10075725, 16124896, 16707465, 17888894, 19464277, 22440610 and 3 more]; TP53 [PMID 16707465, 17136320, 22886373].
MAP2K4 controls consumption of ethanol [PMID 16707465].
MAP2K4 controls expression of CDKN1A [PMID 15734884]; HSPA6 [PMID 15978632]; TP53 [PMID 15734884].
MAP2K4 controls production of reactive oxygen species [PMID 16707465].
MAP2K4 has its expression controlled by IGF1R [PMID 23094148].
MAP2K4 has its state changed by AQP7 [PMID 11972053, 32406909]; AQP9 [PMID 11972053, 19341753, 32406909]; AS3MT [PMID 28537708, 32406909]; CTSL [PMID 23968587, 32406909]; CYP2E1 [PMID 16963249]; GSTO1 [PMID 16930657, 32406909]; MYD88 [PMID 21112663]; PNP [PMID 12928150, 19248796, 32406909]; SLCO1B1 [PMID 16479312, 32406909]; TLR2 [PMID 21112663]; VEGFA.
MAP2K4 is affected by 17beta-estradiol [PMID 23094148]; 17beta-hydroxy-5alpha-androstan-3-one [PMID 29581250]; 2,2',4,4'-Tetrabromodiphenyl ether [PMID 31675489]; 2,4,6-tribromophenol [PMID 31675489]; 2,4-dibromophenyl 2,4,6-tribromophenyl ether [PMID 31675489]; 3,3',5,5'-tetrabromobisphenol A [PMID 31675489]; 4,4'-sulfonyldiphenol [PMID 31601247]; 4-hydroxyphenyl retinamide [PMID 16407847]; Copper [PMID 30911355]; Glyphosate [PMID 31295307, 35377194]; Licochalcone A [PMID 30187994]; N-acetyl-L-cysteine [PMID 18703135]; acrylamide [PMID 32763439]; actinomycin D [PMID 16001973]; aflatoxin B1 [PMID 27153756]; alpha-mangostin [PMID 28722351]; alvocidib [PMID 15039284]; andrographolide [PMID 24814888]; antimycin A [PMID 33512557]; aristolochic acid A [PMID 33212167]; arsenite(3-) [PMID 32406909]; auramine O [PMID 28722353]; benzo[a]pyrene [PMID 24910982, 27901495]; benzo[a]pyrene diol epoxide I [PMID 19150397, 26238291]; bisphenol A [PMID 31601247, 31675489].
MAP2K4 is affected by bortezomib [PMID 15039284]; butylated hydroxyanisole [PMID 16407847]; cadmium dichloride [PMID 18021293, 18703135]; caffeine [PMID 35688186]; chelator [PMID 30911355]; cisplatin [PMID 27514524]; cobalt dichloride [PMID 19376846]; crocidolite asbestos [PMID 17191120]; curcumin [PMID 15713895]; decabromodiphenyl ether [PMID 31675489]; dicrotophos [PMID 28302478]; doxorubicin [PMID 15870702, 16001973]; endosulfan [PMID 28108160]; fulvestrant [PMID 31601247]; gallic acid [PMID 34408198]; indometacin [PMID 15804060]; ivermectin [PMID 32959892]; lipopolysaccharide [PMID 21112663, 21548916]; lycopene [PMID 17337101]; methotrexate [PMID 21678067]; picoxystrobin [PMID 33512557]; polycyclic arene [PMID 24910982]; quercetin [PMID 15309432, 16963249, 17103110, 23727915, 27514524]; sodium arsenite [PMID 12760830]; sorafenib [PMID 30187994].
MAP2K4 is affected by sulforaphane [PMID 31838189]; sulindac sulfone [PMID 11051267]; tamoxifen [PMID 15590111]; tebufenpyrad [PMID 33512557]; tert-butyl hydroperoxide [PMID 17003459]; testosterone [PMID 33359661]; valproic acid [PMID 23179753, 25979313].
MAP2K4 is in a complex with G3BP1.